EFNB1 (Homo sapiens): relations recorded in Comparative Toxicogenomics Database
Gene-to-gene relations here were derived automatically, often by joining two papers through a shared chemical. They need not mean that one gene acts on the other.

EFNB1 has its expression controlled by FGF2 [PMID 37664457]; INS [PMID 28628672].
EFNB1 is affected by 3-isobutyl-1-methyl-7H-xanthine [PMID 28628672]; CGP 52608 [PMID 28238834]; FR900359 [PMID 37730182]; Mercury [PMID 16823088]; N(alpha)-methyl-L-tryptophan [PMID 31054353]; acrylamide [PMID 32763439]; aflatoxin B1 [PMID 21641981, 22100608, 27153756]; all-trans-retinoic acid [PMID 23724009]; aristolochic acid A [PMID 33212167]; atrazine [PMID 22378314]; benzo[a]pyrene [PMID 22316170, 27901495, 32234424]; bisphenol A [PMID 28628672, 31601247]; bisphenol F [PMID 28628672]; cadmium dichloride [PMID 26472689]; cisplatin [PMID 27392435, 27594783]; dexamethasone [PMID 28628672]; doxorubicin [PMID 29803840]; indometacin [PMID 28628672]; isobutanol [PMID 29432896]; leflunomide [PMID 28988120]; phenobarbital [PMID 19159669, 23091169]; potassium dichromate [PMID 23718831]; sodium arsenite [PMID 34032870]; urethane [PMID 28818685]; valproic acid [PMID 29154799].
EFNB1 is in a complex with RORA.